MNXR132357: reaction in the MetaNetX namespace

Reaction: N-[(R)-3-Hydroxybutyryl]-L-glutamyl-L-leucyl-D-leucyl-2,3-diaminopropionyl-L-aspartyl-D-leucyl-L-leucyl-N-acetylcysteamine thioester = Surfactin containing Dap(4) + N-acetylcysteamine + H2O
Not balanced or not checked.
Compounds:
- N-[(R)-3-Hydroxybutyryl]-L-glutamyl-L-leucyl-D-leucyl-2,3-diaminopropionyl-L-aspartyl-D-leucyl-L-leucyl-N-acetylcysteamine thioester (MNXM164930; sabiorkM:29458)
- Surfactin containing Dap(4) (MNXM169183; sabiorkM:29457)
- N-acetylcysteamine (MNXM63546; chebi:74410), C4H9NOS, charge 0, SMILES CC(=O)NCCS
- H2O (WATER; mnx:WATER), H2O, charge 0, SMILES [H]O[H]
EC numbers: 3.1.2

The same reaction in each source database:
- SABIO-RK 13813: N-[(R)-3-Hydroxybutyryl]-L-glutamyl-L-leucyl-D-leucyl-2,3-diaminopropionyl-L-aspartyl-D-leucyl-L-leucyl-N-acetylcysteamine thioester = H2O + N-Acetylcysteamine + Surfactin containing Dap(4)
